Nodal signaling pathway
KEGG network element N01459, Homo sapiens
Type: Reference

## Definition
NODAL -> ((ACVR2A,ACVR2B)+(ACVR1B,ACVR1C)) -> (SMAD2,SMAD3) == SMAD4

## Steps
1) NODAL activates ((ACVR2A,ACVR2B)+(ACVR1B,ACVR1C)) ((ACVR2A, ACVR2B)+(ACVR1B, ACVR1C)).
2) ((ACVR2A,ACVR2B)+(ACVR1B,ACVR1C)) activates (SMAD2,SMAD3).
3) (SMAD2,SMAD3) forms a complex with SMAD4.

## Genes
- NODAL; nodal growth differentiation factor (GeneID 4838)
- ACVR2A; activin A receptor type 2A (GeneID 92)
- ACVR2B; activin A receptor type 2B (GeneID 93)
- ACVR1B; activin A receptor type 1B (GeneID 91)
- ACVR1C; activin A receptor type 1C (GeneID 130399)
- SMAD2; SMAD family member 2 (GeneID 4087)
- SMAD3; SMAD family member 3 (GeneID 4088)
- SMAD4; SMAD family member 4 (GeneID 4089)

## Network maps
- TGFB signaling (nt06507)

## Pathways
- TGF-beta signaling pathway (hsa04350)

## References
- Massague J et al. TGFbeta signaling in growth control, cancer, and heritable disorders. Cell 103:295-309 (2000) doi:10.1016/s0092-8674(00)00121-5
- Seeger P et al. The TGF-beta superfamily in dendritic cell biology. Cytokine Growth Factor Rev 26:647-57 (2015) doi:10.1016/j.cytogfr.2015.06.002
- Wakefield LM and Hill CS. Beyond TGFbeta: roles of other TGFbeta superfamily members in cancer. Nat Rev Cancer 13:328-41 (2013) doi:10.1038/nrc3500
